ModelSEED biochemistry: EC 2.4.1 (part 4 of 14)

1594 reactions.

UDP-glucose-glucosephosphate glucosyltransferase (rxn29922): alpha-D-Glucose 6-phosphate + UDP-GLUCOSE <=> UDP + H+ + Trehalose 6-phosphate. EC 2.4.1.15; dG'0 -2.3 +/- 0.0 kcal/mol (openTECR); MetaCyc TREHALOSE6PSYN-RXN; also called Transglucosylase; Trehalose-6-phosphate synthase; Trehalose-6-phosphate synthetase; Trehalose-phosphate synthase; obsolete duplicate of rxn27383
UDP-glucose-glucosephosphate glucosyltransferase (rxn29923): UDP-glucose + alpha-D-Glucose 6-phosphate <=> UDP + H+ + Trehalose 6-phosphate. EC 2.4.1.15; dG'0 -2.3 +/- 0.0 kcal/mol (openTECR); KEGG R02737, R06226; MetaCyc TREHALOSE6PSYN-RXN; also called Transglucosylase; Trehalose-6-phosphate synthase; Trehalose-6-phosphate synthetase; Trehalose-phosphate synthase; obsolete duplicate of rxn15362, rxn35505
UDPglucose:D-glucose-6-phosphate 1-alpha-D-glucosyltransferase, nucleus (rxn35505): UDP-glucose + alpha-D-Glucose 6-phosphate <=> UDP + H+ + Trehalose 6-phosphate. EC 2.4.1.15; dG'0 -2.3 +/- 0.0 kcal/mol (openTECR); KEGG R02737, R06226; MetaCyc TREHALOSE6PSYN-RXN; also called Transglucosylase; Trehalose-6-phosphate synthase; Trehalose-6-phosphate synthetase; Trehalose-phosphate synthase; obsolete duplicate of rxn15362, rxn29923
UDP-N-acetyl-D-glucosamine:chitin 4-beta-N-acetylglucosaminyl-transferase (rxn06153): UDP => UDP-N-acetylglucosamine. EC 2.4.1.16; KEGG R02335; MetaCyc CHITIN-SYNTHASE-RXN; Rhea 16637, 16638, 16639, 16640; also called 4-beta-N-acetylglucosaminyl-transferase; UDP-N-acetyl-D-glucosamine:chitin; UDP-N-acetyl-D-glucosamine:chitin 4-beta-N-acetylglucosaminyltransferase; chitin synthase; not balanced as written (MI:C:-8/H:-14/N:-1/O:-5|CI:-1)
UDP-N-acetyl-D-glucosamine:chitin 4-beta-N-acetylglucosaminyl-transferase (rxn15558): UDP-N-acetylglucosamine <=> UDP + Chitin. EC 2.4.1.16; KEGG R06028; not balanced as written (MI:H:-1/R:2|CI:-1)
UDPglucuronate beta-D-glucuronosyltransferase(acceptor-unspecific) (rxn01697): UDPglucuronate + Estrone => UDP + H+ + Estrone glucuronide. EC 2.4.1.17; dG'0 -17.6 +/- 0.6 kcal/mol (eQuilibrator); KEGG R02358; Rhea 52476, 52477, 52478, 52479
UDPglucuronate beta-D-glucuronosyltransferase(acceptor-unspecific) (rxn01721): 2 UDPglucuronate + Bilirubin <=> 2 UDP + Bilirubin-bisglucuronoside. EC 2.4.1.17; KEGG R02389
UDPglucuronate beta-D-glucuronosyltransferase(acceptor-unspecific) (rxn01795): UDPglucuronate + Androsterone <=> UDP + H+ + Androsterone glucuronide. EC 2.4.1.17; dG'0 -0.6 +/- 0.6 kcal/mol (eQuilibrator); KEGG R02478
17beta-hydroxysteroid UDP-glucuronosyltransferase (rxn01812): UDPglucuronate + Testosterone <=> UDP + H+ + Testosterone glucuronide. EC 2.4.1.17; dG'0 -0.7 +/- 0.6 kcal/mol (eQuilibrator); KEGG R02502; Rhea 52456, 52457, 52458, 52459
R02902 (rxn02078): UDPglucuronate + Tretin M <=> UDP + Retinoyl glucuronide. EC 2.4.1.17; dG'0 3.6 +/- 0.7 kcal/mol (eQuilibrator); KEGG R02902; Rhea 55768, 55769, 55770, 55771
UDPglucuronate beta-D-glucuronosyltransferase(acceptor-unspecific) (rxn02217): UDPglucuronate + Estradiol => UDP + H+ + Estradiol-17beta 3-glucuronide. EC 2.4.1.17; dG'0 -17.5 +/- 0.6 kcal/mol (eQuilibrator); KEGG R03091; Rhea 52460, 52461, 52462, 52463
UDPglucuronate beta-D-glucuronosyltransferase(acceptor-unspecific) (rxn03024): UDPglucuronate + Etiocholan-3alpha-ol-17-one <=> UDP + H+ + Etiocholan-3alpha-ol-17-one 3-glucuronide. EC 2.4.1.17; dG'0 -0.6 +/- 0.6 kcal/mol (eQuilibrator); KEGG R04352
UDPglucuronate beta-D-glucuronosyltransferase(acceptor-unspecific) (rxn03025): UDPglucuronate + 2-Methoxyestrone => UDP + H+ + 2-Methoxyestrone 3-glucuronide. EC 2.4.1.17; dG'0 -17.6 +/- 0.5 kcal/mol (eQuilibrator); KEGG R04353
UDPglucuronate beta-D-glucuronosyltransferase(acceptor-unspecific) (rxn03026): UDPglucuronate + 2-Methoxyestradiol-17beta => UDP + H+ + 2-Methoxy-estradiol-17beta 3-glucuronide. EC 2.4.1.17; dG'0 -17.6 +/- 0.5 kcal/mol (eQuilibrator); KEGG R04354; Rhea 53072, 53073, 53074, 53075
UDPglucuronate beta-D-glucuronosyltransferase(acceptor-unspecific) (rxn03202): UDPglucuronate + Estriol <=> UDP + H+ + 16-Glucuronide-estriol. EC 2.4.1.17; dG'0 -0.6 +/- 0.6 kcal/mol (eQuilibrator); KEGG R04683; Rhea 52472, 52473, 52474, 52475
UDP-glucuronate beta-D-glucuronosyltransferase (rxn04909): UDPglucuronate + Trichloroethanol <=> UDP + H+ + Urochloralic acid. EC 2.4.1.17; dG'0 -2.1 +/- 0.6 kcal/mol (eQuilibrator); KEGG R07106
CHLREDRAFT_142823 hypothetical protein  [SP:A8I7C1_CHLRE] (rxn05992): UDPglucuronate + A <=> UDP + Glucuronide. EC 2.4.1.17; also called CHLREDRAFT_142823 hypothetical protein [SP:A8I7C1_CHLRE]; UDPglucuronate beta-D-glucuronosyltransferase(acceptor-unspecific); not balanced as written (MI:H:-2/N:-1/O:1|CI:-1)
R08259 (rxn11787): UDPglucuronate + SN-38 => UDP + H+ + SN-38G. EC 2.4.1.17; dG'0 -17.6 +/- 0.5 kcal/mol (eQuilibrator); KEGG R08259; Rhea 63696, 63697, 63698, 63699
R08261 (rxn11789): UDPglucuronate + Codeine <=> UDP + H+ + Codeine-6-glucuronide. EC 2.4.1.17; KEGG R08261
R08262 (rxn11790): UDPglucuronate + Morphine <=> UDP + H+ + Morphine-3-glucuronide. EC 2.4.1.17; KEGG R08262
R08263 (rxn11791): UDPglucuronate + Morphine <=> UDP + H+ + Morphine-6-glucuronide. EC 2.4.1.17; KEGG R08263
UDPglucuronate beta-D-glucuronosyltransferase (acceptor-unspecific) (rxn14014): UDPglucuronate + ROH <=> UDP + H+ + Glucuronide. EC 2.4.1.17; KEGG R01383
UDP-glucuronate glucuronohydrolase (rxn14144): H2O + UDPglucuronate => UDP + H+ + Glucuronate. EC 2.4.1.17, 3.2.1.-; dG'0 -8.2 +/- 1.6 kcal/mol (dGPredictor); KEGG R08615; MetaCyc RXN3DJ-64; Rhea 26073, 26074, 26075, 26076
UDP-glucuronate glucuronohydrolase (rxn15770): H2O + UDPglucuronate => UDP + H+ + beta-D-Glucuronic acid. EC 2.4.1.17, 3.2.1.-; dG'0 -3.6 +/- 0.5 kcal/mol (eQuilibrator); KEGG R08615; MetaCyc RXN3DJ-64
R09426 (rxn16263): UDPglucuronate + 4-(Methylnitrosamino)-1-(3-pyridyl)-1-butanol <=> UDP + H+ + 4-(Methylnitrosamino)-1-(3-pyridyl)-1-butanol glucuronide. EC 2.4.1.17; KEGG R09426
R09427 (rxn16264): UDPglucuronate + 4-(Methylnitrosamino)-1-(3-pyridyl)-1-butanol <=> UDP + NNAL-N-glucuronide. EC 2.4.1.17; KEGG R09427
UDPglucuronate beta-D-glucuronosyltransferase (acceptor-unspecific) (rxn16265): UDPglucuronate + Aglycon <=> UDP + Acceptor beta-D-glucuronoside. EC 2.4.1.17; KEGG R09428; not balanced as written (CPDFORMERROR)
RXN-10606.c (rxn20964): UDPglucuronate + 3,3',5,5'-tetraiodo-L-thyronine => UDP + H+ + L-thyroxine phenolic beta-D-glucuronide. EC 2.4.1.17; dG'0 -17.3 +/- 0.5 kcal/mol (eQuilibrator); MetaCyc RXN-10606
RXN-10607.c (rxn20965): UDPglucuronate + T3 => UDP + H+ + 3,5,3'-triiodo-L-thyronine phenolic beta-D-glucuronide. EC 2.4.1.17; dG'0 -17.5 +/- 0.5 kcal/mol (eQuilibrator); MetaCyc RXN-10607
RXN-10608.c (rxn20966): UDPglucuronate + 3,3',5,5'-tetraiodo-L-thyronine <=> UDP + H+ + L-thyroxine acyl beta-D-glucuronide. EC 2.4.1.17; MetaCyc RXN-10608
RXN-10609.c (rxn20967): UDPglucuronate + T3 <=> UDP + H+ + 3,5,3'-triiodo-L-thyronine acyl beta-D-glucuronide. EC 2.4.1.17; MetaCyc RXN-10609
RXN-10616.c (rxn20975): UDPglucuronate + TA4 => UDP + H+ + tetraiodothyroacetate ether glucuronide. EC 2.4.1.17; dG'0 -17.4 +/- 0.5 kcal/mol (eQuilibrator); MetaCyc RXN-10616
RXN-10616.v (rxn20976): UDPglucuronate + TA4 => UDP + H+ + tetraiodothyroacetate ether glucuronide. EC 2.4.1.17; dG'0 -17.4 +/- 0.5 kcal/mol (eQuilibrator); MetaCyc RXN-10616; obsolete duplicate of rxn20975
RXN-10617.c (rxn20977): UDPglucuronate + TA4 <=> UDP + tetraiodothyroacetate ester glucuronide. EC 2.4.1.17; dG'0 3.6 +/- 0.7 kcal/mol (eQuilibrator); MetaCyc RXN-10617
RXN-10617.v (rxn20978): UDPglucuronate + TA4 <=> UDP + tetraiodothyroacetate ester glucuronide. EC 2.4.1.17; dG'0 3.6 +/- 0.7 kcal/mol (eQuilibrator); MetaCyc RXN-10617; obsolete duplicate of rxn20977
RXN-10618.c (rxn20979): UDPglucuronate + 3,3',5-triiodothyroacetate <=> UDP + triiodothyroacetate ester glucuronide. EC 2.4.1.17; dG'0 3.6 +/- 0.7 kcal/mol (eQuilibrator); MetaCyc RXN-10618
RXN-10618.v (rxn20980): UDPglucuronate + 3,3',5-triiodothyroacetate <=> UDP + triiodothyroacetate ester glucuronide. EC 2.4.1.17; dG'0 3.6 +/- 0.7 kcal/mol (eQuilibrator); MetaCyc RXN-10618; obsolete duplicate of rxn20979
RXN-10619.c (rxn20981): UDPglucuronate + 3,3',5-triiodothyroacetate => UDP + H+ + triiodothyroacetate ether glucuronide. EC 2.4.1.17; dG'0 -17.9 +/- 0.5 kcal/mol (eQuilibrator); MetaCyc RXN-10619
RXN-10619.v (rxn20982): UDPglucuronate + 3,3',5-triiodothyroacetate => UDP + H+ + triiodothyroacetate ether glucuronide. EC 2.4.1.17; dG'0 -17.9 +/- 0.5 kcal/mol (eQuilibrator); MetaCyc RXN-10619; obsolete duplicate of rxn20981
5-hydroxytryptophol UDP-glucuronosyltransferase (rxn21120): UDPglucuronate + 1H-indole-3-ethanol, 5-hydroxy- => UDP + H+ + 5-hydroxytryptophol glucuronide. EC 2.4.1.17; dG'0 -17.6 +/- 0.5 kcal/mol (eQuilibrator); MetaCyc RXN-10784
N-acetylserotonin UDP-glucuronosyltransferase (rxn21361): UDPglucuronate + N-Acetylserotonin => UDP + H+ + N-acetyl-5-hydroxytryptamine glucuronide. EC 2.4.1.17; dG'0 -16.3 +/- 0.6 kcal/mol (eQuilibrator); MetaCyc RXN-11060
RXN-9000.c (rxn25286): UDPglucuronate + Caryophyllin <=> UDP + H+ + Oleanoic acid 3-O-glucuronide. EC 2.4.1.17; dG'0 -0.9 +/- 0.6 kcal/mol (eQuilibrator); MetaCyc RXN-9000
RXN-9000.v (rxn25287): UDPglucuronate + Caryophyllin <=> UDP + H+ + Oleanoic acid 3-O-glucuronide. EC 2.4.1.17; dG'0 -0.9 +/- 0.6 kcal/mol (eQuilibrator); MetaCyc RXN-9000; obsolete duplicate of rxn25286
RXN66-162.c (rxn26817): UDPglucuronate + trans-3'-hydroxycotinine <=> UDP + H+ + trans-3-hydroxycotinine-glucuronide. EC 2.4.1.17; dG'0 -0.6 +/- 0.6 kcal/mol (eQuilibrator); MetaCyc RXN66-162
RXN66-168.c (rxn26824): UDPglucuronate + cotinine <=> UDP + cotinine-glucuronide. EC 2.4.1.17; MetaCyc RXN66-168
RXN66-83.c (rxn26998): UDPglucuronate + Nicotine <=> UDP + H+ + nicotine-glucuronide. EC 2.4.1.17; MetaCyc RXN66-83
17beta-hydroxysteroid UDP-glucuronosyltransferase (rxn27411): UDPglucuronate + Non-Glucur-Glucuronoside-Acceptors <=> UDP + Glucuronosylated-Glucuronoside-Acceptors. EC 2.4.1.17; MetaCyc UDP-GLUCURONOSYLTRANSFERASE-RXN; also called 1-naphthol glucuronyltransferase; 1-naphthol-UDP-glucuronosyltransferase; 17-OH steroid UDPGT; 3-OH androgenic UDPGT; not balanced as written (CI:-1)
unnamed reaction (rxn40696): UDPglucuronate + Bilirubin <=> UDP + C8-beta-glucuronosyl-bilirubin-IX alpha. EC 2.4.1.17; dG'0 3.6 +/- 0.7 kcal/mol (eQuilibrator); MetaCyc RXN-19358
1,4-alpha-D-Glucan:1,4-alpha-D-glucan 6-alpha-D-(1,4-alpha-D-glucano)-transferase (rxn06095): Amylose <=> Starch. EC 2.4.1.18; KEGG R02110; also called 1,4-alpha-D-Glucan:1,4-alpha-D-glucan; 6-alpha-D-(1,4-alpha-D-glucano)-transferase; not balanced as written (MI:C:6/H:10/O:5)
1,4-alpha-glucan branching enzyme (glycogen -> bglycogen) (rxn08605): Glycogen <=> branching glycogen. EC 2.4.1.18; BiGG GLBRAN2, GLDBRAN2; also called glycogen debranching enzyme (bglycogen -> glycogen); not balanced as written (MI:C:6/H:10/O:5)
1,4-alpha-glucan branching enzyme (rxn09399): Amylose <=> Glycogen. EC 2.4.1.18; BiGG GBEZ; not balanced as written (MI:C:18/H:32/O:16/R:-2)
1,4-alpha-glucan branching enzyme (rxn13295): Amylose <=> Glycogen. EC 2.4.1.18; BiGG GBEZ; not balanced as written (MI:C:18/H:32/O:16/R:-2); obsolete duplicate of rxn09399
1,4-alpha-glucan branching enzyme (rxn13710): ATP + D-Glucose => ADP + Phosphate + H+ + Glycogen. EC 2.4.1.18; not balanced as written (MI:C:18/H:32/O:16)
R06186 (rxn15595): Amylose <=> Dextrin. EC 2.4.1.18; KEGG R06186; not balanced as written (MI:C:6/H:10/O:5)
alpha-glucan-branching glycosyltransferase (rxn19859): 1-4-alpha-D-Glucan <=> Glycogens. EC 2.4.1.18; MetaCyc GLYCOGEN-BRANCH-RXN; also called (1->4)-alpha-D-glucan:(1->4)-alpha-D-glucan 6-alpha-D-[(1->4)-alpha-D-glucano]-transferase; 1,4-alpha-D-glucan:1,4-alpha-D-glucan 6-alpha-D-(1,4-alpha-D-glucano)-transferase; 1,4-alpha-glucan branching enzyme; Q-enzyme; not balanced as written (MI:C:180/H:300/O:150)
1,4-alpha-glucan branching enzyme (rxn24365): POLY-GLUCOSYLATED-GLYCOGENINS <=> Glycogens. EC 2.4.1.18; MetaCyc RXN-7669; also called Amylo-(1,4 to 1,6)transglucosidase; Amylo-(1,4-1,6)-transglycosylase; Branching enzyme; Glycogen branching enzyme; not balanced as written (MI:C:183/H:311/N:-1/O:159/R:-1|CI:-1)
alpha-glucan-branching glycosyltransferase (rxn24407): 1-4-alpha-D-Glucan <=> Starch. EC 2.4.1.18; MetaCyc RXN-7710; also called (1->4)-alpha-D-glucan:(1->4)-alpha-D-glucan 6-alpha-D-[(1->4)-alpha-D-glucano]-transferase; 1,4-alpha-D-glucan:1,4-alpha-D-glucan 6-alpha-D-(1,4-alpha-D-glucano)-transferase; 1,4-alpha-glucan branching enzyme; Q-enzyme; not balanced as written (CPDFORMERROR)
alpha-glucan-branching glycosyltransferase (rxn24408): 1-4-alpha-D-Glucan <=> Starch. EC 2.4.1.18; MetaCyc RXN-7710; also called (1->4)-alpha-D-glucan:(1->4)-alpha-D-glucan 6-alpha-D-[(1->4)-alpha-D-glucano]-transferase; 1,4-alpha-D-glucan:1,4-alpha-D-glucan 6-alpha-D-(1,4-alpha-D-glucano)-transferase; 1,4-alpha-glucan branching enzyme; Q-enzyme; not balanced as written (CPDFORMERROR); obsolete duplicate of rxn24407
GLYCOGEN-BRANCH-RXN.d (rxn27910): 2 H+ + 1-4-alpha-D-Glucan <=> 6-alpha-D--1-4-alpha-D-Glucano--Glucan. EC 2.4.1.18; not balanced as written (MI:R:-2|CI:-2)
1,4-alpha-glucan branching enzyme (rxn28348): POLY-GLUCOSYLATED-GLYCOGENINS <=> 6-alpha-D--1-4-alpha-D-Glucano--Glucan. EC 2.4.1.18; also called Amylo-(1,4 to 1,6)transglucosidase; Amylo-(1,4-1,6)-transglycosylase; Branching enzyme; Glycogen branching enzyme; not balanced as written (MI:C:3/H:13/N:-1/O:9/R:-3|CI:-1)
1,4-alpha-glucan branching enzyme / starch branching enzyme class II (SBE2-1) (rxn31229): 2 Amylose <=> Starch. EC 2.4.1.18; not balanced as written (MI:R:-2)
beta-cyclodextrin glycosyltransferase (rxn17549): 1-4-alpha-D-Glucan <=> Cyclodextrins. EC 2.4.1.19; MetaCyc 2.4.1.19-RXN; also called (1->4)-alpha-D-glucan:(1->4)-alpha-D-glucan 4-alpha-D-[(1->4)-alpha-D-glucano]-transferase (cyclizing); 1,4-alpha-D-glucan 4-alpha-D-(1,4-alpha-D-glucano)-transferase (cyclizing); BMA; Bacillus macerans amylase; not balanced as written (CPDFORMERROR)
cyclodextrin glucanotransferase (rxn22506): Starch <=> Cyclodextrins. EC 2.4.1.19; MetaCyc RXN-12181; not balanced as written (CPDFORMERROR)
cyclodextrin glucanotransferase (rxn22507): Starch <=> Cyclodextrins. EC 2.4.1.19; MetaCyc RXN-12181; not balanced as written (CPDFORMERROR); obsolete duplicate of rxn22506
cellobiose:phosphate alpha-D-glucosyltransferase (rxn00698): Phosphate + CELB <=> D-Glucose + Glucose-1-phosphate. EC 2.4.1.20; dG'0 0.9 +/- 0.1 kcal/mol (openTECR); KEGG R00952, R06056; MetaCyc CELLOBIOSE-PHOSPHORYLASE-RXN; Rhea 19493, 19494, 19495, 19496; also called Cellobiose:orthophosphate alpha-D-glucosyltransferase
cellobiose:phosphate alpha-D-glucosyltransferase (rxn07023): Phosphate => D-Glucose + Glucose-1-phosphate. EC 2.4.1.20, 2.4.1.31; dG'0 -164.5 +/- 1.6 kcal/mol (dGPredictor); also called 3-beta-D-glucosyl-D-glucose:phosphate alpha-D-glucosyltransferase; not balanced as written (MI:C:12/H:22/O:11)
cellobiose:phosphate alpha-D-glucosyltransferase (rxn15097): Phosphate + alpha-Cellobiose <=> Glucose-1-phosphate + alpha-D-Glucose. EC 2.4.1.20; dG'0 0.9 +/- 0.1 kcal/mol (openTECR); KEGG R00952
cellobiose:phosphate alpha-D-glucosyltransferase (rxn15098): Phosphate + beta-Cellobiose <=> Glucose-1-phosphate + beta-D-Glucose. EC 2.4.1.20; dG'0 0.9 +/- 0.1 kcal/mol (openTECR); KEGG R00952; MetaCyc CELLOBIOSE-PHOSPHORYLASE-RXN; also called cellobiose phosphorylase
cellobiose:phosphate alpha-D-glucosyltransferase (rxn15566): Phosphate + CELB <=> Glucose-1-phosphate + beta-D-Glucose. EC 2.4.1.20; dG'0 0.9 +/- 0.1 kcal/mol (openTECR); KEGG R06056
cellobiose:phosphate alpha-D-glucosyltransferase (rxn15567): Phosphate + CELB <=> Glucose-1-phosphate + alpha-D-Glucose. EC 2.4.1.20; dG'0 0.9 +/- 0.1 kcal/mol (openTECR); KEGG R06056
ADP-glucose:1,4-alpha-D-glucan 4-alpha-D-glucosyltransferase (rxn06165): ADP => ADPglucose. EC 2.4.1.21; dG'0 -62.3 +/- 1.7 kcal/mol (dGPredictor); KEGG R02421; MetaCyc GLYCOGENSYN-RXN; Rhea 18189, 18190, 18191, 18192; also called ADP-glucose starch synthase; ADP-glucose synthase; ADP-glucose transglucosylase; ADP-glucose-starch glucosyltransferase; not balanced as written (MI:C:-6/H:-11/O:-5|CI:-1)
glycogen synthase (ADPGlc) (rxn08615): ADPglucose + glycogen(n-1) <=> ADP + Glycogen. EC 2.4.1.21; BiGG GLCS1; not balanced as written (MI:C:-6/H:-11/O:-5|CI:-1)
ADP-glucose:1,4-alpha-D-glucan 4-alpha-D-glucosyltransferase (rxn15562): ADPglucose <=> ADP + Amylose. EC 2.4.1.21; KEGG R06049; also called starch synthase; not balanced as written (MI:H:-1/R:2|CI:-1)
starch synthase (glycosyl-transferring) (rxn19862): ADP => ADPglucose. EC 2.4.1.21; dG'0 -62.3 +/- 1.7 kcal/mol (dGPredictor); KEGG R02421; MetaCyc GLYCOGENSYN-RXN; Rhea 18189, 18190, 18191, 18192; also called ADP-glucose starch synthase; ADP-glucose synthase; ADP-glucose transglucosylase; ADP-glucose-starch glucosyltransferase; not balanced as written (MI:C:-6/H:-11/O:-5|CI:-1); obsolete duplicate of rxn06165
starch synthase (rxn31314): ADPglucose <=> ADP + Amylose. EC 2.4.1.21; KEGG R06049; also called ADP-glucose:1,4-alpha-D-glucan 4-alpha-D-glucosyltransferase; not balanced as written (MI:H:-1/R:2|CI:-1); obsolete duplicate of rxn15562
UDP-galactose:D-glucose 4-beta-D-galactosyltransferase (rxn00356): D-Glucose + UDP-galactose <=> UDP + H+ + LACT. EC 2.4.1.22; dG'0 0.0 +/- 0.6 kcal/mol (eQuilibrator); KEGG R00503, R06067; also called UDP-alpha-D-galactose:D-glucose 4-beta-D-galactosyltransferase; UDP-galactose:D-glucose 4-beta-D-galactotransferase; UDPgalactose:D-glucose 4-beta-D-galactosyltransferase
UDP-galactose:D-glucose 4-beta-D-galactosyltransferase (rxn15047): UDP-galactose + beta-D-Glucose <=> UDP + H+ + beta-Lactose. EC 2.4.1.22; dG'0 -0.9 +/- 0.6 kcal/mol (eQuilibrator); KEGG R00503
UDP-galactose:D-glucose 4-beta-D-galactosyltransferase (rxn15048): UDP-galactose + alpha-D-Glucose <=> UDP + H+ + beta-Lactose. EC 2.4.1.22; dG'0 -0.9 +/- 0.6 kcal/mol (eQuilibrator); KEGG R00503
UDP-galactose:D-glucose 4-beta-D-galactotransferase (rxn15570): UDP-galactose + beta-D-Glucose <=> UDP + H+ + LACT. EC 2.4.1.22; dG'0 -0.1 +/- 0.7 kcal/mol (eQuilibrator); KEGG R06067; MetaCyc LACTOSE-SYNTHASE-RXN; also called N-acetyllactosamine synthase; UDP-galactose-glucose galactosyltransferase; UDP-galactose:D-glucose 4-beta-D-galactosyltransferase; lactose synthase
UDP-galactose:D-glucose 4-beta-D-galactotransferase (rxn15571): UDP-galactose + alpha-D-Glucose <=> UDP + H+ + LACT. EC 2.4.1.22; dG'0 -0.1 +/- 0.7 kcal/mol (eQuilibrator); KEGG R06067
unnamed reaction (rxn48062): D-Glucose + UDP-D-galactopyranose <=> UDP + H+ + LACT. EC 2.4.1.22; dG'0 -0.6 +/- 0.6 kcal/mol (eQuilibrator); MetaCyc LACTOSE-SYNTHASE-RXN; Rhea 12404, 12405, 12406, 12407
UDP-galactose:sphingosine 1-beta-galactosyltransferase (rxn01413): UDP-galactose + Sphingoid <=> UDP + H+ + Psychosine. EC 2.4.1.23; dG'0 -2.4 +/- 0.6 kcal/mol (eQuilibrator); KEGG R01928; MetaCyc 2.4.1.23-RXN; also called UDP-alpha-D-galactose:sphingosine 1-beta-galactosyltransferase; UDP-galactose:sphingosine 1-beta-galactotransferase; UDP-galactose:sphingosine O-galactosyl transferase; UDPgalactose:sphingosine 1-beta-galactosyltransferase
unnamed reaction (rxn47619): Sphingoid + UDP-D-galactopyranose <=> UDP + H+ + Psychosine. EC 2.4.1.23; dG'0 -3.0 +/- 0.5 kcal/mol (eQuilibrator); MetaCyc 2.4.1.23-RXN; Rhea 19485, 19486, 19487, 19488
T-enzyme (rxn17585): Maltose <=> Glucose + Oligosaccharides. EC 2.4.1.24; MetaCyc 2.4.1.24-RXN; also called (1->4)-alpha-D-glucan:(1->4)-alpha-D-glucan(D-glucose) 6-alpha-D-glucosyltransferase; 1,4-alpha-D-glucan 6-alpha-D-glucosyltransferase; 1,4-alpha-D-glucan:1,4-alpha-D-glucan(D-glucose) 6-alpha-D-glucosyltransferase; 1,4-alpha-glucan 6-alpha-glucosyltransferase; not balanced as written (CPDFORMERROR)
unnamed reaction (rxn47696): (nothing) <=> Alpha-6-alpha-14-glucans. EC 2.4.1.24; MetaCyc 2.4.1.24-RXN; not balanced as written (MI:C:30/H:50/O:26/R:2)
1,4-alpha-D-Glucan:1,4-alpha-D-glucan 4-alpha-D-glycosyltransferase (rxn06881): 5 D-Glucose + Amylose <=> H2O + 5 Maltose. EC 2.4.1.25; not balanced as written (MI:C:24/H:42/O:21/R:-2)
Amylomaltase (maltotriose) (rxn08126): Maltose + Amylotriose <=> D-Glucose + Maltotetraose. EC 2.4.1.25, 2.4.1.8, 3.2.1.20, 4.2.1.131; dG'0 -0.0 +/- 0.6 kcal/mol (eQuilibrator); KEGG R01555, R06040, R07516; MetaCyc AMYLOMALT-RXN, MALTOSE-PHOSPHORYLASE-RXN, RXN-16055, RXN0-5183; BiGG AMALT1, MLTG1, MPL; also called Maltodextrin glucosidase (maltotriose); Maltose:orthophosphate 1-beta-D-glucosyltransferase; Maltose:phosphate 1-beta-D-glucosyltransferase; lycopene hydro-lyase (1-hydroxy-1,2-dihydrolycopene-forming)
Amylomaltase (maltotetraose) (rxn08127): Maltose + Maltotetraose <=> D-Glucose + Maltopentaose. EC 2.4.1.25, 2.4.1.8, 3.2.1.20, 4.2.1.131; dG'0 -0.0 +/- 0.6 kcal/mol (eQuilibrator); KEGG R01555, R06040, R07516; MetaCyc AMYLOMALT-RXN, MALTOSE-PHOSPHORYLASE-RXN, RXN-14260, RXN-16055, RXN0-5183; BiGG AMALT1, AMALT2, MLTG1, MPL; also called Amylomaltase (maltotriose); Maltodextrin glucosidase (maltotriose); Maltose:orthophosphate 1-beta-D-glucosyltransferase; Maltose:phosphate 1-beta-D-glucosyltransferase
Amylomaltase (maltopentaose) (rxn08128): Maltose + Maltopentaose <=> D-Glucose + Maltohexaose. EC 2.4.1.25, 2.4.1.8, 3.2.1.20, 4.2.1.131; dG'0 -0.0 +/- 0.6 kcal/mol (eQuilibrator); KEGG R01555, R06040, R07516; MetaCyc AMYLOMALT-RXN, MALTOSE-PHOSPHORYLASE-RXN, RXN-14260, RXN-14261, RXN-16055, RXN0-5183; BiGG AMALT1, AMALT2, AMALT3, MLTG1, MPL; also called Amylomaltase (maltotetraose); Amylomaltase (maltotriose); Maltodextrin glucosidase (maltotriose); Maltose:orthophosphate 1-beta-D-glucosyltransferase
Amylomaltase (maltohexaose) (rxn08129): Maltose + Maltohexaose <=> D-Glucose + Maltoheptaose. EC 2.4.1.25; BiGG AMALT4
1,4-alpha-D-Glucan:1,4-alpha-D-glucan 4-alpha-D-glycosyltransferase (rxn15532): D-Glucose + Amylose <=> Maltose. EC 2.4.1.25; KEGG R05196, R06069; also called glycoside hydrolase family 77 protein; not balanced as written (MI:R:-2)
1,4-alpha-D-Glucan:1,4-alpha-D-glucan 4-alpha-D-glycosyltransferase (rxn15533): Amylose + alpha-D-Glucose <=> alpha-Maltose. EC 2.4.1.25; KEGG R05196; also called glycosyl hydrolase family 77 (4-alpha-glucanotransferase); DPE1; not balanced as written (MI:R:-2)
1,4-alpha-D-glucan:1,4-alpha-D-glucan 4-alpha-D-glycosyltransferase (rxn15572): Amylose + alpha-D-Glucose <=> Maltose. EC 2.4.1.25; KEGG R06069; not balanced as written (MI:R:-2)
Disproportionating enzyme (rxn19167): Maltose + Amylotriose <=> beta-D-Glucose + Maltotetraose. EC 2.4.1.25; dG'0 0.1 +/- 0.7 kcal/mol (eQuilibrator); MetaCyc AMYLOMALT-RXN; also called 4-alpha-glucanotransferase; D-enzyme; Dextrin glycosyltransferase; Oligo-1,4-1,4-glucantransferase
Disproportionating enzyme (rxn19168): Maltose + Amylotriose <=> beta-D-Glucose + Maltotetraose. EC 2.4.1.25; dG'0 0.1 +/- 0.7 kcal/mol (eQuilibrator); MetaCyc AMYLOMALT-RXN; also called 4-alpha-glucanotransferase; D-enzyme; Dextrin glycosyltransferase; Oligo-1,4-1,4-glucantransferase; obsolete duplicate of rxn19167, rxn30612, rxn32398
4-alpha-glucosyltransferase (rxn22517): alpha-D-Glucose => Maltose. EC 2.4.1.25; MetaCyc RXN-12193; not balanced as written (MI:C:-6/H:-10/O:-5)
RXN-12391.c (rxn22859): D-Glucose => Amylotriose. EC 2.4.1.25; MetaCyc RXN-12391; not balanced as written (MI:C:-12/H:-20/O:-10)
RXN-12391.d (rxn22860): D-Glucose => Amylotriose. EC 2.4.1.25; MetaCyc RXN-12391; not balanced as written (MI:C:-12/H:-20/O:-10); obsolete duplicate of rxn22859
amylomaltase (rxn23747): alpha-D-Glucose + Long-linear-glucans <=> 2 Short-glucans. EC 2.4.1.25; MetaCyc RXN-1828; also called (1->4)-alpha-D-glucan:(1->4)-alpha-D-glucan 4-alpha-D-glycosyltransferase; 1,4-alpha-D-glucan:1,4-alpha-D-glucan 4-alpha-D-glycosyltransferase; 4-alpha-glucanotransferase; D-enzyme; not balanced as written (CPDFORMERROR)
amylomaltase (rxn23748): alpha-D-Glucose + Long-linear-glucans <=> 2 Short-glucans. EC 2.4.1.25; MetaCyc RXN-1828; also called (1->4)-alpha-D-glucan:(1->4)-alpha-D-glucan 4-alpha-D-glycosyltransferase; 1,4-alpha-D-glucan:1,4-alpha-D-glucan 4-alpha-D-glycosyltransferase; 4-alpha-glucanotransferase; D-enzyme; not balanced as written (CPDFORMERROR); obsolete duplicate of rxn23747
amylomaltase (rxn25313): CPD0-971 <=> Truncated-Limit-Dextrins. EC 2.4.1.25; MetaCyc RXN-9023; also called (1->4)-alpha-D-glucan:(1->4)-alpha-D-glucan 4-alpha-D-glycosyltransferase; 1,4-alpha-D-glucan:1,4-alpha-D-glucan 4-alpha-D-glycosyltransferase; 4-alpha-glucanotransferase; D-enzyme; not balanced as written (MI:C:-84/H:-142/O:-70/R:2)
AMYLOMALT-RXN (rxn30612): Maltose + Amylotriose <=> beta-D-Glucose + Maltotetraose. EC 2.4.1.25; dG'0 0.1 +/- 0.7 kcal/mol (eQuilibrator); MetaCyc AMYLOMALT-RXN; also called 4-alpha-glucanotransferase; D-enzyme; Dextrin glycosyltransferase; Disproportionating enzyme; obsolete duplicate of rxn19167, rxn19168, rxn32398
glycosyl hydrolase family 77 (4-alpha-glucanotransferase); DPE1, chloroplastic (rxn31280): alpha-Maltose <=> Amylose + alpha-D-Glucose. EC 2.4.1.25; KEGG R05196; also called 1,4-alpha-D-Glucan:1,4-alpha-D-glucan 4-alpha-D-glycosyltransferase; glycosyl hydrolase family 77 (4-alpha-glucanotransferase); DPE1; not balanced as written (MI:R:2); obsolete duplicate of rxn15533
4-alpha-glucanotransferase (rxn31696): alpha-Maltose <=> Amylose + C00293. EC 2.4.1.25; not balanced as written (CPDFORMERROR)
4-alpha-glucanotransferase (rxn31697): alpha-Maltose <=> Amylose + C00293. EC 2.4.1.25; not balanced as written (CPDFORMERROR); obsolete duplicate of rxn31696
1,4-alpha-D-Glucan:1,4-alpha-D-glucan 4-alpha-D-glycosyltransferase (rxn32254): D-Glucose + Amylose <=> Maltose. EC 2.4.1.25; KEGG R05196, R06069; also called glycoside hydrolase family 77 protein; not balanced as written (MI:R:-2); obsolete duplicate of rxn15532, rxn34307
4-alpha-glucanotransferase (rxn32398): Maltose + Amylotriose <=> beta-D-Glucose + Maltotetraose. EC 2.4.1.25; dG'0 0.1 +/- 0.7 kcal/mol (eQuilibrator); MetaCyc AMYLOMALT-RXN; also called D-enzyme; Dextrin glycosyltransferase; Disproportionating enzyme; Oligo-1,4-1,4-glucantransferase; obsolete duplicate of rxn19167, rxn19168, rxn30612
glycoside hydrolase family 77 protein, located in cytosol (rxn34307): Maltose <=> D-Glucose + Amylose. EC 2.4.1.25; KEGG R05196, R06069; also called 1,4-alpha-D-Glucan:1,4-alpha-D-glucan 4-alpha-D-glycosyltransferase; 1,4-alpha-D-glucan:1,4-alpha-D-glucan 4-alpha-D-glycosyltransferase; glycoside hydrolase family 77 protein; not balanced as written (MI:R:2); obsolete duplicate of rxn15532, rxn32254
RXN-9023.d (rxn38468): CPD0-971 <=> Truncated-Limit-Dextrins. EC 2.4.1.25; MetaCyc RXN-9023; also called (1->4)-alpha-D-glucan:(1->4)-alpha-D-glucan 4-alpha-D-glycosyltransferase; 1,4-alpha-D-glucan:1,4-alpha-D-glucan 4-alpha-D-glycosyltransferase; 4-alpha-glucanotransferase; D-enzyme; not balanced as written (MI:C:-84/H:-142/O:-70/R:2); obsolete duplicate of rxn25313
T6-HMC-alpha-glucosyl transferase (rxn17590): DNA-Hydroxymethyl-cytosines + UDP-GLUCOSE <=> UDP + H+ + Alpha-Glycosylated-Hydroxymethyl-DNAs. EC 2.4.1.26; MetaCyc 2.4.1.26-RXN; also called DNA alpha-glucosyltransferase; T2-HMC-alpha-glucosyl transferase; T4-HMC-alpha-glucosyl transferase; UDP-glucose-DNA alpha-glucosyltransferase
unnamed reaction (rxn46143): UDP-glucose + DNA-Hydroxymethyl-cytosines <=> UDP + H+ + Alpha-Glycosylated-Hydroxymethyl-DNAs. EC 2.4.1.26; MetaCyc 2.4.1.26-RXN
DNA beta-glucosyltransferase (rxn17591): DNA-Hydroxymethyl-cytosines + UDP-GLUCOSE <=> UDP + H+ + Beta-Glycosylated-Hydroxymethylated-DNAs. EC 2.4.1.27; MetaCyc 2.4.1.27-RXN; also called T4 phage beta-glucosyltransferase; T4-HMC-beta-glucosyl transferase; T4-beta-glucosyl transferase; UDP glucose-DNA beta-glucosyltransferase
unnamed reaction (rxn46063): UDP-glucose + DNA-Hydroxymethyl-cytosines <=> UDP + H+ + Beta-Glycosylated-Hydroxymethylated-DNAs. EC 2.4.1.27; MetaCyc 2.4.1.27-RXN
uridine diphosphoglucose-glucosyldeoxyribonucleate beta-glucosyltransferase (rxn17592): Glycosylated-Hydroxymethylcytosine-DNAs + UDP-GLUCOSE <=> UDP + Gluc-Glycosyl-Hydroxymethylcytosine-DNAs. EC 2.4.1.28; MetaCyc 2.4.1.28-RXN; also called T6-beta-glucosyl transferase; T6-glucosyl-HMC-beta-glucosyl transferase; UDP-glucose:D-glucosyl-DNA beta-D-glucosyltransferase; glucosyl-DNA beta-glucosyltransferase; not balanced as written (MI:H:-1/O:-1|CI:-1)
unnamed reaction (rxn45520): UDP-glucose + Beta-Glycosylated-Hydroxymethylated-DNAs <=> UDP + H+ + Gluc-Glycosyl-Hydroxymethylcytosine-DNAs. EC 2.4.1.28; MetaCyc 2.4.1.28-RXN
GDPglucose:1,4-beta-D-glucan 4-beta-D-glucosyltransferase (rxn06273): GDP => GDP-glucose. EC 2.4.1.29; dG'0 -59.7 +/- 1.6 kcal/mol (dGPredictor); KEGG R02890; MetaCyc CELLULOSE-SYNTHASE-GDP-FORMING-RXN; Rhea 17797, 17798, 17799, 17800; not balanced as written (MI:C:6/H:11/O:5|CI:1)
GDP-glucose:1,4-beta-D-glucan 4-beta-D-glucosyltransferase (rxn15559): GDP + Cellulose <=> GDP-glucose. EC 2.4.1.29; KEGG R06030; not balanced as written (MI:H:1/R:-2|CI:1)
cellulose synthase (guanosine diphosphate-forming) (rxn19280): GDP-glucose + CELLULOSE <=> GDP + 1-4-beta-D-Glucan. EC 2.4.1.29; MetaCyc CELLULOSE-SYNTHASE-GDP-FORMING-RXN; also called GDP-glucose:(1->4)-beta-D-glucan 4-beta-D-glucosyltransferase; GDP-glucose:1,4-beta-D-glucan 4-beta-D-glucosyltransferase; cellulose synthase (GDP-forming); cellulose synthetase; not balanced as written (MI:C:-6/H:-11/O:-5|CI:-1)
CELLULOSE-SYNTHASE-GDP-FORMING-RXN.e (rxn38061): GDP-glucose + CELLULOSE <=> GDP + 1-4-beta-D-Glucan. EC 2.4.1.29; MetaCyc CELLULOSE-SYNTHASE-GDP-FORMING-RXN; also called GDP-glucose:(1->4)-beta-D-glucan 4-beta-D-glucosyltransferase; GDP-glucose:1,4-beta-D-glucan 4-beta-D-glucosyltransferase; cellulose synthase (GDP-forming); cellulose synthase (guanosine diphosphate-forming); not balanced as written (MI:C:-6/H:-11/O:-5|CI:-1); obsolete duplicate of rxn19280
R06018 (rxn15555): Phosphate + 1,3-beta-Glucan <=> Glucose-1-phosphate. EC 2.4.1.30, 2.4.1.97; KEGG R06018; not balanced as written (MI:R:-2)
3-beta-D-glucosyl-D-glucose:phosphate alpha-D-glucosyltransferase (rxn00699): Phosphate + Laminariaceae <=> D-Glucose + Glucose-1-phosphate. EC 2.4.1.31; dG'0 0.7 +/- 0.0 kcal/mol (openTECR); KEGG R00953, R06058; MetaCyc LAMINARIBIOSE-PHOSPHORYLASE-RXN; Rhea 16617, 16618, 16619, 16620; also called 3-beta-D-Glucosylglucose:orthophosphate alpha-D-glucosyltransferase
3-beta-D-glucosyl-D-glucose:phosphate alpha-D-glucosyltransferase (rxn15100): Phosphate + Laminariaceae <=> Glucose-1-phosphate + beta-D-Glucose. EC 2.4.1.31; dG'0 0.7 +/- 0.0 kcal/mol (openTECR); KEGG R00953, R06058; MetaCyc LAMINARIBIOSE-PHOSPHORYLASE-RXN; also called laminaribiose phosphorylase
3-beta-D-glucosyl-D-glucose:phosphate alpha-D-glucosyltransferase (rxn15101): Phosphate + Laminariaceae <=> Glucose-1-phosphate + alpha-D-Glucose. EC 2.4.1.31; dG'0 0.7 +/- 0.0 kcal/mol (openTECR); KEGG R00953, R06058
GDPmannose:glucomannan 1,4-beta-D-mannosyltransferase (rxn11575): GDP-mannose + Glucomannan <=> GDP + H+ + Glucomannan longer by one mannose unit. EC 2.4.1.32; KEGG R03829
GDP-D-mannuronate:alginate D-mannuronyltransferase (rxn06318): GDP => GDP-D-mannuronate. EC 2.4.1.33; KEGG R03129, R08692; MetaCyc ALGINATE-SYNTHASE-RXN; Rhea 15637, 15638, 15639, 15640; also called GDP-D-mannuronate:Poly(beta-D-mannuronate) beta-D-mannuronyltransferase; alginate synthase; mannuronosyl transferase; not balanced as written (MI:C:-6/H:-8/O:-6)
unnamed reaction (rxn45557): GDP-D-mannuronate <=> GDP + H+ + Poly-beta-D-Mannuronate. EC 2.4.1.33; MetaCyc ALGINATE-SYNTHASE-RXN; not balanced as written (MI:C:24/H:28/O:25/R:2|CI:-4)
R06020 (rxn09400): UDP-glucose <=> UDP + 1,3-beta-Glucan. EC 2.4.1.34; KEGG R06020; BiGG 13GS; also called 1,3-beta-glucan synthase; not balanced as written (MI:H:-1/R:2|CI:-1)
UDP-glucose:phenol beta-D-glucosyltransferase (rxn00923): UDP-glucose + Phenol => UDP + H+ + Aryl beta-D-glucoside. EC 2.4.1.35; dG'0 -18.4 +/- 0.5 kcal/mol (eQuilibrator); KEGG R01240; also called UDPglucose:phenol beta-D-glucosyltransferase
UDP-glucose:beta-D-glucosyltransferase (acceptor-unspecific) (rxn06402): UDP-glucose + ROH <=> UDP + H+ + D-Glucoside. EC 2.4.1.35; KEGG R03526; also called UDPglucose:phenol beta-D-glucosyltransferase
UDP-glucose glucosyltransferase (ambiguous) (rxn20535): Aryl-Alcohol + UDP-GLUCOSE <=> UDP + Aryl-beta-D-Glucosides. EC 2.4.1.35; MetaCyc PHENOL-BETA-GLUCOSYLTRANSFERASE-RXN; also called UDP glucosyltransferase (ambiguous); UDP-glucose:phenol beta-D-glucosyltransferase; UDPglucosyltransferase (ambiguous); phenol beta-glucosyltransferase; not balanced as written (MI:C:6/H:-1/R:4|CI:-1)